Kynurenine pathway (KP)
The Kynurenine Pathway As a Novel Link between Allergy and the Gut Microbiome. Aaron P. Van der Leek, et al. Front Immunol. 2017;8:1374. PMC5681735, F1

Overview of the kynurenine pathway (KP). Protein is first ingested and travels to the gut where is broken down into tryptophan (TRP) and other amino acids. Then, it travels to the large intestine where it is absorbed by the B0AT1 epithelial amino acid transport system. TRP, then, travels through the hepatic portal system to the liver where it is used or secreted into the blood stream for use in the peripheral or brain tissues. TRP has three major metabolic pathways: incorporation into proteins, production of serotonin, or the breakdown via the KP. The various KYN metabolites are either neurotoxic, neuroprotective, and/or immunomodulatory. Within the KP, there are two major breakdown areas: the hepatic route where TDO is the rate-limiting enzyme and the peripheral route where IDO-1/IDO-2 are the rate-limiting enzymes. Within the peripheral route, only dendritic cells, macrophages, microglia, eosinophils, fibroblasts, and endothelial cells have been show to contain IDO. In recent years, there have been a number of links between IDO, KYN, and various KP metabolites to various allergic diseases. Recently, Ruas et al., have also shown a connection between activation of skeletal muscle PGC-1α1 and modulation of the KP resulting in resiliency to stress-induced depression. Although this pathway may be a critical link between depression, allergic disease, and exercise, it has yet to be elucidated.

Possible Homo sapiens genes, matched automatically to the figure's text: IDO2, IDO1, QPRT
